Regulon: LtbR regulon
Organism: Streptomyces avermitilis MA-4680
Source: RegPrecise 3
Regulator type: Transcription factor
Regulation mode: repressor
Size: 3 genes in 2 operons
Method: comparative genomics reconstruction; positions are relative to the first gene's start codon
Biological process: Leucine biosynthesis
Regulator family: IclR
Regulator locus tag: SAV_2687
Regulog: LtbR - Streptomycetaceae

Regulated operons:
- ltbR. Site: CGTTTCACAGAGTGAGACG at -32 (score 6.8). Genes: ltbR (SAV_2687): Leucine and tryptophan biosynthesis transcriptional regulator LtbR, IclR family.
- leuC-leuD. Site: CGTCTCACTCTGTGAAACG at -178 (score 6.8). Genes: leuC (SAV_2686): 3-isopropylmalate dehydratase large subunit (EC 4.2.1.33); leuD (SAV_2685): 3-isopropylmalate dehydratase small subunit (EC 4.2.1.33).
